# RMA2 (RING membrane-anchor 2)

Organism: Arabidopsis thaliana
Source: UbiBrowser, known E3 ligase substrates

E3 family: RING

Substrates (1):
- ERABP1: PMID 22199232
